asic1b (ZFIN:ZDB-GENE-040513-1)
Organism: Danio rerio
Type: Gene Ontology causal activity model

Annotated activities:
- asic1b has ligand-gated sodium channel activity [direct assay: PMID 14970195]
Other statements:
- asic1b (located in plasma membrane) [direct assay: PMID 14970195]